Relations of Homo sapiens SLC35C1 in HumanCyc, through Pathway Commons
Pathway Commons derived these pairs by rule from the database's reactions. Any PMIDs belong to those reactions, and may not test the pair.

SLC35C1 catalyses a step that follows the step catalysed by FPGT [PMID 11326280, 16086588, 24403049].
SLC35C1 controls transport of the chemical GDP-beta-L-fucose(2-) [PMID 11326280].